Reaction: 2 H+ + Acceptor + Prostaglandin H2 <-> Reduced acceptor + Prostaglandin F2alpha (SABIO-RK)